Curated chemical-gene interactions, Comparative Toxicogenomics Database
Organism: Homo sapiens

Interactions in context:
- the compound inhibits the reaction [Cadmium Chloride results in increased expression of HMOX1 mRNA] (PMID 16959797)
- the compound inhibits the reaction [Cadmium Chloride results in increased expression of HMOX1 protein] (PMID 16959797)
- the compound inhibits the reaction [Cadmium results in increased expression of HMOX1 mRNA] (PMID 16959797)
- the compound inhibits the reaction [Cadmium results in increased expression of HMOX1 protein] (PMID 16959797)
- the compound inhibits the reaction [Hemin results in increased expression of HMOX1 mRNA] (PMID 16959797)
- the compound inhibits the reaction [Hemin results in increased expression of HMOX1 protein] (PMID 16959797)
- the compound inhibits the reaction [sodium arsenite results in increased expression of HMOX1 mRNA] (PMID 16959797)
- the compound inhibits the reaction [sodium arsenite results in increased expression of HMOX1 protein] (PMID 16959797)
- the compound inhibits the reaction [Cadmium Chloride results in increased phosphorylation of MAPK1 protein] (PMID 16959797)
- the compound inhibits the reaction [Cadmium results in increased phosphorylation of MAPK1 protein] (PMID 16959797)
- the compound inhibits the reaction [Hemin results in increased phosphorylation of MAPK1 protein] (PMID 16959797)
- the compound inhibits the reaction [sodium arsenite results in increased phosphorylation of MAPK1 protein] (PMID 16959797)
- the compound inhibits the reaction [Cadmium Chloride results in increased phosphorylation of MAPK3 protein] (PMID 16959797)
- the compound inhibits the reaction [Cadmium results in increased phosphorylation of MAPK3 protein] (PMID 16959797)
- the compound inhibits the reaction [Hemin results in increased phosphorylation of MAPK3 protein] (PMID 16959797)
- the compound inhibits the reaction [sodium arsenite results in increased phosphorylation of MAPK3 protein] (PMID 16959797)
- the compound inhibits the reaction [Cadmium affects the localization of NFE2L2 protein] (PMID 16959797)
- the compound inhibits the reaction [Cadmium Chloride affects the localization of NFE2L2 protein] (PMID 16959797)
- the compound inhibits the reaction [Hemin affects the localization of NFE2L2 protein] (PMID 16959797)
- the compound inhibits the reaction [sodium arsenite affects the localization of NFE2L2 protein] (PMID 16959797)
- bisacurone inhibits the reaction [TNF protein results in increased oxidation of the compound] (PMID 18602074)

Compound: diacetyldichlorofluorescein (MeSH C029569)
